MNXR202895: deacetylipecoside glucohydrolase

Reaction: D-glucose + deacetylipecoside aglycone = deacetylipecoside + H2O
Mass and charge balanced.
EC numbers: 3.2.1.220 (ipecoside beta-D-glucosidase)

The same reaction in each source database:
- KEGG R13253 (deacetylipecoside glucohydrolase): Deacetylipecoside + H2O <=> N-Deacetylipecoside aglycone + D-Glucose
- Rhea 78763: deacetylipecoside + H2O = deacetylipecoside aglycone + D-glucose
